Pathway figure: Intracellular signaling pathways activated by IL-4 and IL-13
Paper: Regulation of inflammation by interleukin-4: a review of “alternatives”. Irina G. Luzina, et al. J Leukoc Biol. 2012 Oct;92(4):753-764. PMC3441310, F2
Possible Homo sapiens genes, matched automatically to the figure's text: AKT1, IRS2, PTPN11, IL4, AKT3, IL13, ARG1, AKT2

Caption: IL-4 and IL-13 induce the tyrosine phosphorylation of STAT6. Activation of the type I receptor by IL-4 and the type II by IL-4 or IL-13 will induce the tyrosine phosphorylation of IRS2 with different efficiencies. The Grb2 site is restricted to the type I receptor. Activation of pathways downstream of IRS2, especially the PI3K pathway, have been shown to be critical for the STAT6-dependent transcription of arginase-1 and FIZZ1. Activation of STAT6-dependent genes is dependent on the recruitment of CREB-binding protein/p300 to the transcriptional complex. The mechanism by which the PI3K pathway modulates transcription of these genes is unclear.
